BMF: innate immunity interactions
Curated in InnateDB. Organism: Homo sapiens.

BCL2A1 interacts with BMF (physical association). two hybrid, PMID 25416956
BCL2L2 interacts with BMF (physical association). affinity chromatography technology, PMID 11546872; two hybrid, PMID 25416956
BMF interacts with EGR1 (physical association; BMF dna). chromatin immunoprecipitation assay, prostate cancer cell line, PMID 19032775
Phosphorylation of BMF by MAPK8 (phosphorylation; MAPK8 as enzyme, BMF as enzyme target). in-gel kinase assay, PMID 12591950